Pathway figure: Plausible biosynthetic pathway of cyanthiwigin AC (2) and AD (3)
Paper: Cyanthiwigin AC and AD, Two Novel Diterpene Skeletons from the Jamaican Sponge Myrmekioderma styx. Jiangnan Peng, et al. Org Lett. ;5(24):4575-4578. PMC4928198, F4
